Yilmaz2016 - Genome scale metabolic model - Caenorhabditis elegans (iCEL1273) (BioModels MODEL1604210000): Vitamin B12 metabolism
Organism: Caenorhabditis elegans
7 reactions and 4 genes.

1. cobalamin transport into cytosol
   ATP [cytosol] + Cob(I)alamin [extracellular] + H2O [cytosol] -> ADP [cytosol] + Cob(I)alamin [cytosol] + H+ [cytosol] + Phosphate [cytosol]
   Genes: TBD

2. cobalamin transport into mitochondria
   Cob(I)alamin [cytosol] <-> Cob(I)alamin [mitochondria]
   Genes: ND

3. ATP:cob(I)alamin Co-beta-adenosyltransferase
   ATP + Cob(I)alamin + H+ <-> Adenosylcobalamin + Inorganic triphosphate  (mitochondria)
   Genes: mmab-1 or mmad-1

4. adenosylcobalamin transport into mitochondria
   Adenosylcobalamin [cytosol] <-> Adenosylcobalamin [mitochondria]
   Genes: ND

5. adenosylcobalamin transport into cytosol
   Adenosylcobalamin [extracellular] + ATP [cytosol] + H2O [cytosol] -> Adenosylcobalamin [cytosol] + ADP [cytosol] + H+ [cytosol] + Phosphate [cytosol]
   Genes: ND

Boundary reactions, mitochondria, leaves the system: Adenosylcobalamin; Cob(I)alamin.